4-trimethylammoniobutanal:NAD+ 1-oxidoreductase
KEGG reaction R03283
Also called: 4-trimethylammoniobutanal:NAD+ oxidoreductase

Equation
4-Trimethylammoniobutanal + NAD+ + H2O <=> 4-Trimethylammoniobutanoate + NADH + H+

Compounds
  H2O (C00001, H2O)
  NAD+ (C00003, C21H28N7O14P2)
  NADH (C00004, C21H29N7O14P2)
  H+ (C00080, H)
  4-Trimethylammoniobutanal (C01149, C7H16NO)
  4-Trimethylammoniobutanoate (C01181, C7H16NO2)

Substrate-product pairs
  NAD+ / NADH (RC00001)
  4-Trimethylammoniobutanal / 4-Trimethylammoniobutanoate (RC00080)

Pathways
  Lysine degradation (map00310)
  Metabolic pathways (map01100)

Enzymes
  aldehyde dehydrogenase (NAD+) (EC 1.2.1.3)
  4-trimethylammoniobutyraldehyde dehydrogenase (EC 1.2.1.47)

Orthologs
  aldehyde dehydrogenase (NAD+) (ALDH, K00128): human ALDH2, ALDH1B1, ALDH3A2; budding yeast ALD5, HFD1, ALD3, ALD2, ALD4, ALD6; Arabidopsis ALDH2B7, ALDH3H1, ALDH2B4, ALDH22A1, ALDH3I1, ALDH3F1
  aldehyde dehydrogenase family 9 member A1 (ALDH9A1, K00149): human ALDH9A1
  aldehyde dehydrogenase family 7 member A1 (ALDH7A1, K14085): human ALDH7A1; Arabidopsis ALDH7B4

Cross-references
  RHEA: 17988
